An enzyme class
Reactions measured:
- H2O + Carnosine <-> L-Histidine + beta-Alanine
- H2O + Carnosine <-> L-Histidine + beta-Alanine
- H2O + Homocarnosine <-> L-Histidine + 4-Aminobutanoate
- H2O + Homocarnosine <-> L-Histidine + 4-Aminobutanoate
- ATP + beta-Alanine + N(pai)-Methyl-L-histidine <-> Diphosphate + AMP + beta-Alanyl-N(pai)-methyl-L-histidine

EC 3.4.13.20, beta-Ala-His dipeptidase (SABIO-RK enzyme)
Other names: serum carnosinase
Class: Hydrolases > Acting on peptide bonds (peptide hydrolases) > Dipeptidases